GINsim logical model, repository sybila/biodivine-boolean-models: source.ginsim (part 2 of 3)

Publication: PMID 23860253

Nodes starting with "i_" are input nodes and serve to compute stable states.
Nodes starting with "f_" are fixed values and should be reduced as they are not important in a first time for the stable states computation.

##########
Quality check:

- If there is no input except LCK, it auto-phosphorylates uniquely on Y394: pY394LCK becomes active.

- LCK phosphorylated on any site is stable, even if Y394 always gets auto-phosphorylated.

- If CSK is active and then turned off (LCK on, no negative effect on pY505LCK), there are two stable states where pY505LCK is on and off in the same simulation, depending on whether CSK had time or not to have an effect on pY505LCK before its de-activation.

##########
Observations

- LCK/PTPN6/ERK1 feedbacks: the only way to have multistability compatible with an incoherent feedforward loop is by rendering activated PTPN6 insensitive to the consequence of LCK inactivation (add a positive feedback loop on PTPN6).

- At resting steady state, if the simulation starts with non-null Calcium_cyt, it stays because mitochondria is set to 1. Mitochondria should be depending on the cytoskeleton remodelling in one way or another to avoid that. And so should be INF2.

##########
Open questions

- Merge TCRalphabeta and pTCR? This will create additional cycles (thus multistability) in the proximal signalling module with PTPN22, LCKactivity,...

- Need to read and include Davidson, D., Zhong, M. C., Pandolfi, P. P., Bolland, S., Xavier, R. J., Seed, B., Li, X., Gu, H. and Veillette, A. (2016) ‘The Csk-Associated Adaptor PAG Inhibits Effector T Cell Activation in Cooperation with Phosphatase PTPN22 and Dok Adaptors’, Cell Reports, 17(10), pp. 2776–2788. doi: 10.1016/j.celrep.2016.11.035. Especially, check when/how is PTPN22 active on relatively to LCK and LIME1.

##########
LCK module

Answered questions:
* Is it possible to have pS59 phosphorylation without prior pY394 ? Yes.
* Does pS59 on SH2 domain of LCK disrupt binding of:
- PTPN6? Yes, see PMID:12577055.
- PTPN22? Unknown.
- PTPRC? Unknown.
* In a LCK/LIME1/CSK complex, can other phosphatases act on LCK? 
- CSK and LCK bind LIME1 through their SH2 domains (PMID:23931554). 
- PTPN22 binds CSK on its SH3 domain (PMID:23931554). So, a priori, yes? But this hypothesis conpletely dirsupts the model!
- PTPN6 binds LCK on its SH2 domain (PMID:23931554) (and is disrupted by S59 phosphorylation). So, no, PTPN6 binding would be prevented by in-place LIME1 binding.
- PTPRC binds the SH2 domain of LCK (PMID:23931554) (and is physically excluded from micro-clusters formed after TCR triggering (PMID:23931554)). So, no.

##########
CD28 co-stimulation

If no co-stimulation, PP2A is still active because still bound to CD28.
Does PP2A have an effect on ZAP70?
If yes, how is it possible that NFAT (and DGKA) becomes active if the signal is stopped at ZAP70 activation step?

##########
Calcium module

Following TCR engagement:
- Calcium influx happens whithin seconds (PMID:23860253)
- Cytoskeleton needs elevated calcium for actin rearrangements (PMID:23860253) and vice-versa.

See calcium module sub-model.

##########
Apoptosis

APAF1 is an input. How do we decide when it becomes activated?
Same question for BBC3.

- PLCG1_binding: levels 0-1
- PTEN: levels 0-1
- PI3K: levels 0-2. Name:Phosphatidyl Inositol (3,4,5) kinase (PI3K) Description:Complex of two subunits p85 and p110 .
- PIP2: levels 0-1
- IP3: levels 0-1. Name:inositol 1,4,5-trisphosphate (IP3) IUPAC:1D-myo-inositol 1,4,5-tris(phosphate)  CHEBI:203600 . ISBN:9780323222754 Abbas,...,Pillai 2012 (Book) Cited for: IP3-caused cytosolic calcium increase happens fast after TCR stimulation  . PMID:23860253 Joseph,...Barda-Saad 2014 (Review) Cited for: PLCG1 produces IP3 from PIP2 . PMID:26400989 Prakriya,Lewis 2015 (Review) Cited for: Calcium store refill is a slow process . PMID:27048564 Taylor,Konieczny 2016 Cited for: Each IP3R of the IP3R tetramer must bind IP3 for it to open Citing: PMID:27048566 Alzayady,...,Yule 2016
- DAG: levels 0-1. Name:diacylglycerol, 1,2-diglyceride (DAG) IUPAC:1,2-diglycerides  CHEBI:49172 . Description: DAG acts as an anchor to cytosolic proteins like PKC-theta and RasGrp. .
- PIP3: levels 0-1
- PDPK1: levels 0-1. Name:3-phosphoinositide-dependent protein kinase 1 (hPDK1) (EC:2.7.11.1) Gene:PDPK1 (PDK1) UniProt:O15530 HUGO:PDPK1 HGNC:8816 .
- AKT1: levels 0-1
- FOXO1: levels 0-1
- GSK3A: levels 0-1
- GSK3B: levels 0-1. Name:Glycogen synthase kinase-3 beta (EC:2.7.11.26) (GSK-3 beta) Alternative name(s):Serine/threonine-protein kinase GSK3B (EC:2.7.11.1) Gene:GSK3B UniProt:P49841 HUGO:GSK3B HGNC:4617 .
- TP53: levels 0-1
- CDKN1A: levels 0-1
- CDKN1B: levels 0-1
- Quiescence: levels 0-1
- PCNA: levels 0-1
- CTNNB1: levels 0-1
- CCND1: levels 0-1
- MYC: levels 0-1
- Proliferation: levels 0-1
- PRKCQ: levels 0-1. Name:Protein kinase C theta type (EC:2.7.11.13) Alternative name(s):nPKC-theta Gene:PRKCQ (PRKCT) UniProt:Q04759 HUGO:PRKCQ HGNC:9410 . "Calcium-independent and phospholipid-dependent protein kinase." NCBI Gene 5588 (RefSeq 2008) on 24/04/2016 . PMID:21084670 Wen,...,Miller 2010 (Review) Cited for: PKC is a strong CREB activator . PMID:20610546 Balagopalan,...,Sommers 2010 +Cited for: CBL targets PRKCQ for degradation in T cells  PMID:21983831 Chuang,...,Tan 2011 (Research article) +Cited for: PRKCQ necessary for NFKB activation +Cited for: MAP4K3 activates PRKCQ . PMID:22012436 Dustin 2011 (N
- CARD11: levels 0-1. Name:Caspase recruitment domain-containing protein 11 Alternative name(s):CARD-containing MAGUK protein 1 (Carma 1) Gene:CARD11 (CARMA1) UniProt:Q9BXL7 HUGO:CARD11 HGNC:16393 . "[PKC-theta/PRKCQ] Mediates the activation of the canonical NF-kappa-B pathway (NFKB1) by direct phosphorylation of CARD11 on several serine residues, inducing CARD11 association with lipid rafts and recruitment of the BCL10-MALT1 complex, which then activates IKK complex, resulting in nuclear translocation and activation of NFKB1." PRKCQ UniProt Function (04/08/2016) http://www.uniprot.org/uniprot/Q04759 . PMID:1970653
- BCL10: levels 0-1
- MALT1: levels 0-1
- MAP3K7: levels 0-1
- MAP3K3: levels 0-1
- CHUK: levels 0-1. Name:Inhibitor of nuclear factor kappa-B kinase subunit alpha (I-kappa-B kinase alpha, IKK-A, IKK-alpha, IkBKA, IkappaB kinase) (EC:2.7.11.10) Alternative name(s):Conserved helix-loop-helix ubiquitous kinase, I-kappa-B kinase 1 (IKK1), Nuclear factor NF-kappa-B inhibitor kinase alpha (NFKBIKA), Transcription factor 16 (TCF-16) Gene:CHUK (IKKA, TCF16) UniProt:O15111 HUGO:CHUK HGNC:1974 . PMID:21187856 Blonska,Lin 2011 (Review) Cited for: MAP3K7 phosphorylates CHUK Cited for: MAP3K3 phosphorylates CHUK
- IKBKG: levels 0-1. Name:NF-kappa-B essential modulator (NEMO) Alternative name(s):FIP-3, IkB kinase-associated protein 1 (IKKAP1), Inhibitor of nuclear factor kappa-B kinase subunit gamma (I-kappa-B kinase subunit gamma, IKK-gamma, IKKG, IkB kinase subunit gamma), NF-kappa-B essential modifier Gene:IKBKG (FIP3, NEMO) UniProt:Q9Y6K9 HUGO:IKBKG HGNC:5961 . Description: regulatory subunit . PMID:21187856 Blonska,Lin 2011 (Review) =Cited for: CARD11, BCL10 and MALT1 form the CBM complex +Cited for: CBM complex ubiquitinates IKBKG +Cited for: CARD11 binds IKBKG +Cited for: CARD11 ubiquitinates IKBKG  . ISBN:978032322
- IKBKB: levels 0-1. Name:Inhibitor of nuclear factor kappa-B kinase subunit beta (I-kappa-B-kinase beta, IKK-B, IKK-beta, IkBKB) EC:2.7.11.10 Alternative name(s):I-kappa-B kinase 2 (IKK2), Nuclear factor NF-kappa-B inhibitor kinase beta (NFKBIKB) Gene:IKBKB (IKKB) UniProt:O14920 HUGO:IKBKB HGNC:5960 . Description:catalytic subunit . PMID:21187856 Blonska,Lin 2011 (Review) Cited for: MAP3K7 phosphorylates IKBKB  Cited for: MAP3K3 phosphorylates IKBKB
- NFKBIA: levels 0-1. Name:NF-kappa-B inhibitor alpha Gene:NFKBIA (IKBA, MAD3, NFKBI) Alternative name(s):I-kappa-B-alpha (IkB-alpha, IkappaBalpha), Major histocompatibility complex enhancer-binding protein MAD3 UniProt:P25963 HUGO:NFKBIA HGNC:7797 . Sequesters NF-KB.
- NF_KB: levels 0-1. Name:NF-KappaB Description:multiple possible proteins. See TCR activation complexes. . PMID:10925251 Khoshnan,...,Nel 2000 (Research article) +Cited for: NFKB needed for BCL-XL and survival in CD4 T cells . PMID:14729949 Vasudevan,...,Rangnekar 2004 (Research article) +Cited for: NF-KB down-regulates PTEN levels indirectly in mouse embryo fibroblasts +Cited for: NF-KB sequestres CREBBP in mouse embryo fibroblasts +Cited for: NF-KB-sequestred CREBBP cannot activate PTEN in mouse embryo fibroblasts . PMID:21983831 Chuang,...,Tan 2011 (Research article) +Cited for: PRKCQ necessary for NFKB activa
- CREBBP: levels 0-1. Name:CREB-binding protein (EC:2.3.1.48) Gene:CREBBP (CBP) UniProt:Q92793 HUGO:CREBBP HGNC:2348 . PMID:14729949 Vasudevan,...,Rangnekar 2004 (Research article) +Cited for: NF-KB sequestres CREBBP in mouse embryo fibroblasts +Cited for: NF-KB-sequestred CREBBP cannot activate PTEN in mouse embryo fibroblasts . PMID:21084670 Wen,...,Miller 2010 (Review) =Cited for: CREB, CREBBP -Cited for: CREBBP acetylates histones +Cited for: CREBBP is a cofactor for transcription -Cited for: CREB phosphorylation happens before binding to CREBBP -Cited for: CREB/CREBBP complex activates CREB-responsive genes
- FOXP3: levels 0-1
- CTLA4_out: levels 0-1
- Treg: levels 0-1
- BAD: levels 0-1
- BCL2L1: levels 0-1
- VDAC1: levels 0-1
- CYCS: levels 0-1
- Caspase9: levels 0-1
- Survival: levels 0-1
- Apoptosis: levels 0-1
- RPTOR: levels 0-1
- GYS1: levels 0-1
- Glycogenesis: levels 0-1
- mTORC2: levels 0-1
- mTORC1: levels 0-1
- RPS6KA1: levels 0-1
- RPS6KB1: levels 0-1
- TSC1_TSC2: levels 0-1
- RHEB: levels 0-1
- Growth: levels 0-1
- Triglyceride_synthesis: levels 0-1
- Protein_synthesis: levels 0-1
- NCK1: levels 0-1. Name:Cytoplasmic protein NCK1 Alternative name(s):NCK adaptor protein 1 (Nck-1), SH2/SH3 adaptor protein NCK-alpha Gene:NCK1 (NCK) UniProt:P16333 HUGO:NCK1 HGNC:7664 . PMID:20610546 Balagopalan,...,Sommers 2010 Cited for: LCP2's 3 phosphoTYR bind NCK1 Cited for: NCK1 binds between LCP2 and VAV1
- CDC42: levels 0-1. Name:Cell division control protein 42 homolog Alternative name(s):G25K GTP-binding protein Gene:CDC42 UniProt:P60953 HUGO:CDC42 HGNC:1736 . Description: Rho family small G-protein . PMID:12876557 Rudd,Schneider 2003 +Cited for: RAC and CDC42 activate MAP3K1 . PMID:19386893 Huse 2009 (Graphical review) +Cited for: CDC42 activates ARP2/3 through WAS . PMID:22981631 Kannan,...,August 2012 +Cited for: The VAV1 GEF can activate CDC42  . PMID:23931554 Ventimiglia,Alonso 2013 (Review) -Cited for: CDC42 bind INF2 -Cited for: CDC42 regulates LCK transport . PMID:27016526 Srikanth,...,Gwack 2016 +Cited
- WAS: levels 0-1. Name:Wiskott-Aldrich syndrome protein (WASp) Gene:WAS (IMD2) UniProt:P42768 HUGO:WAS HGNC:12731 . PMID:19290927 Gu,...,Pendergast 2009 (Review) Cited for: WAS actvation is not required during T cell activation Cited for: WAS activation is required after symmetry breaking of migrating T cells . PMID:19386893 Huse 2009 (Graphical review) Cited for: CDC42 activates WAS . PMID:20610546 Balagopalan,...,Sommers 2010 Cited for: Activated WAS binds ARP2/3 . PMID:20969869 Park,...,Iritani 2010 (Review) Cited for: WAS basally inactive Cited for: Active CDC42 and PIP2 activates WAS which activates ARP2/3
- RAC1: levels 0-1. Species (id=s713, name=RAC1; TCR_activation_Celine_Hernandez_2.xml)  Protein (id=pr59, name=RAC1) Name:Ras-related C3 botulinum toxin substrate 1 Alternative name(s):Cell migration-inducing gene 5 protein, Ras-like protein TC25, p21-Rac1 Gene:RAC1 (TC25), ORF Names:MIG5 UniProt:P63000 HUGO:RAC1 HGNC:9801 . Description: Rho family G-protein . PMID:10652353 Ohashi,...,Mizuno 2000 (Research article) + Cited for: RAC1 activates LIMK1 . PMID:12876557 Rudd,Schneider 2003 + Cited for: RAC and CDC42 activate MAP3K1 . PMID:19290927 Gu,...,Pendergast 2009 (Review) + Cited for: WASF2 binds RAC1 and ARP2/
- WAVE_cplx: levels 0-1. PMID:19386893 Huse 2009 (Graphical review) Cited for: RAC1 activates ARP2/3 through the WAVE complex . PMID:20969869 Park,...,Iritani 2010 (Review) Cited for: WAVE complex composition  Cited for: WAVE complex activated by RAC1-GTP Cited for: WAVE complex activated by PIP3 Cited for: WAVE complex activated by BAIAP2 Cited for: ABL1 phosphorylates WASF2 participating to its activation
- ARP2_3: levels 0-1. PMID:19290927 Gu,...,Pendergast 2009 (Review) Cited for: WASF2 binds RAC1 and ARP2/3 . PMID:19386893 Huse 2009 (Graphical review) Cited for: RAC1 activates ARP2/3 through the WAVE complex Cited for: CDC42 activates ARP2/3 through WAS . PMID:20610546 Balagopalan,...,Sommers 2010 (Review) Cited for: Activated WAS binds ARP2/3 . PMID:20969869 Park,...,Iritani 2010 (Review) Cited for: Arp2/3 polymerises Actin Cited for: Active CDC42 and PIP2 activates WAS which activates ARP2/3
- PAK1: levels 0-1. Name:Serine/threonine-protein kinase PAK 1 (EC:2.7.11.1) Alternative name(s):Alpha-PAK, p21-activated kinase 1 (PAK-1), p65-PAK Gene:PAK1 UniProt:Q13153 HUGO:PAK1 HGNC:8590 . "Activated by interaction with CDC42 and RAC1. Functions as GTPase effector that links the Rho-related GTPases CDC42 and RAC1 to the JNK MAP kinase pathway." PAK1 UniProt Function (16/12/2016) . PMID:20969869 Park,...,Iritani 2010 (Review) Cited for: PAK1 activates LIMK1 . PMID:27016526 Srikanth,...,Gwack 2016 Cited for: RAC1 and CDC42 activate MAP2K4 and MAP2K7 through PAK1
- LIMK1: levels 0-1. Name:LIM domain kinase 1 (EC:2.7.11.1) (LIMK-1) Gene:LIMK1 (LIMK) UniProt:P53667 HUGO:LIMK1 HGNC:6613 . PMID:10652353 Ohashi,...,Mizuno 2000 (Research article) Cited for: ROCK1 activates LIMK1 Cited for: RAC1 activates LIMK1 Cited for: RHOA activates LIMK1 . PMID:20969869 Park,...,Iritani 2010 (Review) Cited for: PAK1 activates LIMK1 Cited for: LIMK inhibits CFL1
- CFL1: levels 0-1. Name:Cofilin-1 Alternative name(s):18 kDa phosphoprotein (p18), Cofilin non-muscle isoform Gene:CFL1 (CFL) UniProt:P23528 HUGO:CFL1 HGNC:1874 . "[CFL1] Binds to F-actin and exhibits pH-sensitive F-actin depolymerizing activity. Regulates actin cytoskeleton dynamics." CFL1 UniProt Function (04/04/2018) . PMID:20969869 Park,...,Iritani 2010 (Review) Cited for: CFL1 depolymerizes F-actin Cited for: LIMK inhibits CFL1
- HCLS1: levels 0-1. Name:Hematopoietic lineage cell-specific protein Alternative name(s):Hematopoietic cell-specific LYN substrate 1, LckBP1, p75 Gene:HCLS1 (HS1) UniProt:P14317 HUGO:HCLS1 HGNC:4844 . PMID:16782030 Gomez,...,Burkhardt 2006 Cited for: HCLS1 phosphorylation stabilises VAV1 at the immunological synapse . PMID:17259969 Billadeau,...,Gomez 2007 +Cited for: HCLS1 phosphorylation is needed for its activation  Cited for: Activated HCLS1 stabilises actin filaments . PMID:19290927 Gu,...,Pendergast 2009 -Cited for: HCLS1 activates ACTR2/ACTR3 weakly Cited for: HCLS1 stabilises actin structures Cited for: H
- VAV1: levels 0-1
- SH3BP2: levels 0-1
- ABL1: levels 0-1
- Actin_polymerisation: levels 0-1
- RHOA: levels 0-1. Name:Transforming protein RhoA Alternative name(s):Rho cDNA clone 12 (h12) Gene:RHOA (ARH12, ARHA, RHO12) UniProt:P61586 HUGO:RHOA HGNC:667 . Description: Rho family G-protein . PMID:10652353 Ohashi,...,Mizuno 2000 (Research article) Cited for: RHOA activates LIMK1 . PMID:20610546 Balagopalan,...,Sommers 2010 (Review) Cited for: VAV1 activates RHOA . PMID:20969869 Park,...,Iritani 2010 (Review) Cited for: RHOA activates ROCK1
- ROCK1: levels 0-1. Name:Rho-associated protein kinase 1 (EC:2.7.11.1) Alternative name(s):Renal carcinoma antigen NY-REN-35, Rho-associated coiled-coil-containing protein kinase 1, Rho-associated coiled-coil-containing protein kinase I (ROCK-I), p160 ROCK-1 (p160ROCK) Gene:ROCK1 UniProt:Q13464 HUGO:ROCK1 HGNC:10251 . PMID:10652353 Ohashi,...,Mizuno 2000 (Research article) Cited for: ROCK1 activates LIMK1 . PMID:20969869 Park,...,Iritani 2010 (Review) Cited for: RHOA activates ROCK1 Cited for: ROCK1 inhibits MLCP
- MLCP: levels 0-1. Myosin light chain phosphatase Uncertain annotation in UniProt . Name:Protein phosphatase 1 regulatory subunit 12A Alternative name(s):Myosin phosphatase-targeting subunit 1 (Myosin phosphatase target subunit 1), Protein phosphatase myosin-binding subunit Gene:PPP1R12A (MBS, MYPT1) UniProt:O14974 HUGO:PPP1R12A HGNC:7618 . PMID:20969869 Park,...,Iritani 2010 (Review) Cited for: ROCK1 inhibits MLCP  Cited for: MLCP inhibition activates actin contraction/cell migration
- Actin_contraction_migration: levels 0-1
- FYB: levels 0-1
- Adhesion_Integrin: levels 0-1
- IP3R1: levels 0-1. Name:Inositol 1,4,5-trisphosphate receptor type 1 Alternative name(s):IP3 receptor isoform 1 (IP3R 1, InsP3R1), Type 1 inositol 1,4,5-trisphosphate receptor (Type 1 InsP3 receptor) Gene:ITPR1 (INSP3R1) UniProt:Q14643 HUGO:ITPR1 HGNC:6180 . PMID:27048564 Taylor,Konieczny 2016 Cited for: Each IP3R of the IP3R tetramer must bind IP3 for it to open Cited for: IP3R is a homo- or hetero- tetramer Citing: PMID:27048566 Alzayady,...,Yule 2016 Citing: PMID:20980441 Taylor,Tovey 2010
- Calcium_ER: levels 0-1. Represents calcium stored in the endoplasmic reticulum (ER). IP3 binds IP3R1 on the ER membrane, causing release of calcium from the ER into the cytoplasm. . PMID:26400989 Prakriya,Lewis 2015 (Review) Cited for: Calcium store refill is a slow process
- Calcium_cyt: levels 0-2. Represents calcium present in the cytoplasm. IP3 binds IP3R1 on the Endoplasmic Reticulum (ER) membrane, causing release of calcium from the ER into the cytoplasm. . PMID:26400989 Prakriya,Lewis 2015 (Review) Cited for: Calcium store refill is a slow process
- SERCA: levels 0-1
- STIM1: levels 0-1
- ORAI1: levels 0-1
- PMCA: levels 0-1
- Mitochondria: levels 0-1
- Calmodulin: levels 0-1. Name:Calmodulin (CaM) Description:3 potential proteins. See TCR activation complexes. . PMID:15928679 Macian 2005 (Review) +Cited for: Ca++ binds Calmodulin  +Cited for: Ca++-bound Calmodulin activates Calcineurin . PMID:26400989 Prakriya,Lewis 2015 (Review) +Cited for: Ca++ binds Calmodulin -Cited for: Ca++-bound Calmodulin binds ORAI1 -Cited for: ER refilling not sufficient for reversing the SOCE, may imply CaM
- Calcineurin: levels 0-1. Name:Serine/threonine-protein phosphatase 2B catalytic subunit alpha isoform (EC:3.1.3.16) Alternative name(s):CAM-PRP catalytic subunit, Calmodulin-dependent calcineurin A subunit alpha isoform Gene:PPP3CA (CALNA, CNA) UniProt:Q08209 HUGO:PPP3CA HGNC:9314 . Description: Calcineurin complex made out of a catalytic and a regulatory subunit. See TCR activation complexes. . "[PPP3CA] Calcium-dependent, calmodulin-stimulated protein phosphatase. Many of the substrates contain a PxIxIT motif." PPP3CA UniProt Function (10/11/2016) . "[CABIN1] May serve as a negative regulator of T-cell receptor (TCR
- CAMK4: levels 0-1. Name:Calcium/calmodulin-dependent protein kinase type IV (EC:2.7.11.17) (CaMK IV) Alternative name(s):CaM kinase-GR Gene:CAMK4 (CAMK, CAMK-GR, CAMKIV) UniProt:Q16566 HUGO:CAMK4 HGNC:1464 . "Calcium/calmodulin-dependent protein kinase that operates in the calcium-triggered CaMKK-CaMK4 signaling cascade and regulates, mainly by phosphorylation, the activity of several transcription activators, such as CREB1, MEF2D, JUN and RORA, which play pivotal roles in immune response, inflammation, and memory consolidation." CAMK4 UniProt Function (10/11/2016) . PMID:21084670 Wen,...,Miller 2010 (Review) +C
- CAMK2G: levels 0-1. Name:Calcium/calmodulin-dependent protein kinase type II subunit gamma (CaM kinase II subunit gamma, CaMK-II subunit gamma) EC:2.7.11.17 Gene:CAMK2G (CAMK, CAMK-II, CAMKG) UniProt:Q13555 HUGO:CAMK2G HGNC:1463 . "[CAMK2G] Activated by Ca2+/calmodulin. Binding of calmodulin results in conformational change that relieves intrasteric autoinhibition and allows autophosphorylation of Thr-287 which turns the kinase in a constitutively active form and confers to the kinase a Ca2+-independent activity." CAMK2G UniProt Function Enzyme regulation (10/11/2016) citing PMID:14722083 . PMID:21187856 Blonska,
- NFAT_nuc: levels 0-1. Name:Nuclear Factor of Activated T cells (NF-AT) Description:5 potential proteins. See TCR activation complexes. . Model node represents NFAT localized in the nucleus. . +"[GSK3B] Phosphorylates NFATC1/NFATC on conserved serine residues promoting NFATC1/NFATC nuclear export, shutting off NFATC1/NFATC gene regulation, and thereby opposing the action of calcineurin." GSK3B UniProt Function (01/08/2016) . PMID:15928679 Macian 2005 (Review) -Cited for: TCR activation without co-stimulation activates NFAT +Cited for: NFAT forms dimer complexes in the absence of FOS and JUN +Cited for: NFAT dimers i
- PDCD1_out: levels 0-1
- DGKA: levels 0-1
- Anergy: levels 0-1
- RASGRP1: levels 0-1
- HRAS: levels 0-1
- RAF1: levels 0-1
- MAP2K1: levels 0-1
- MAPK3: levels 0-1
- MAPK1: levels 0-1
- ELK1: levels 0-1
- FOS: levels 0-1. Name:Proto-oncogene c-Fos Gene:FOS (G0S7) Alternative name(s):Cellular oncogene fos, G0/G1 switch regulatory protein 7 UniProt:P01100 HUGO:FOS HGNC:3796 .
- MAP3K1: levels 0-1
- MAP3K11: levels 0-1
- MAP2K4: levels 0-1
- MAP2K7: levels 0-1
- JNK: levels 0-1
- JUN: levels 0-1. Name:Transcription factor AP-1 Alternative name(s):Activator protein 1 (AP1), Proto-oncogene c-Jun (V-jun avian sarcoma virus 17 oncogene homolog), p39 Gene:JUN UniProt:P05412 HUGO:JUN HGNC:6204 .
- GADD45A: levels 0-1
- ATF2: levels 0-1
- p38: levels 0-1
- RPS6KA4: levels 0-1
- RPS6KA5: levels 0-1. Name:Ribosomal protein S6 kinase alpha-5 (EC:2.7.11.1) (S6K-alpha-5) Alternative name(s):90 kDa ribosomal protein S6 kinase 5, Nuclear mitogen- and stress-activated protein kinase 1, RSK-like protein kinase (RSKL) Gene:RPS6KA5 (MSK1) UniProt;O75582 HUGO:RPS6KA5 HGNC:10434 .
- CREB1: levels 0-1. Name: Cyclic AMP-responsive element-binding protein 1 (CREB-1, cAMP-responsive element-binding protein 1) Gene:CREB1 UniProt:P16220 HUGO:CREB1 HGNC:2345 . "[CREB1] Phosphorylation-dependent transcription factor that stimulates transcription upon binding to the DNA cAMP response element (CRE)" CREB1 UniProt Function (01/08/2016) http://www.uniprot.org/uniprot/P16220 . PMID:21084670 Wen,...,Miller 2010 (Review) -Cited for: CREB, CREBBP -Cited for: CREB phosphorylation happens before binding to CREBBP +Cited for: CREB/CREBBP complex directly activates CREB-responsive genes -Cited for: ERK1 or ERK
- DUSP1: levels 0-1
- IL2: levels 0-1. Name: Interleukin-2 (IL-2) Alternative name(s):T-cell growth factor (TCGF), INN: Aldesleukin Gene:IL2 UniProt:P60568 HUGO:IL2 HGNC:6001 . "[IL2] Produced by T-cells in response to antigenic or mitogenic stimulation, this protein is required for T-cell proliferation and other activities crucial to regulation of the immune response." IL2 UniProt Function (01/08/2016) . PMID:18059313 Bachman,Oxenius 2007 (Review) +Cited for: IL2 activates proliferation +Cited for: IL2 activates survival  +Cited for: IL2 activates differentiation . ISBN:9780323222754 Abbas,...,Pillai 2012 (Book) +Cited for: NFAT r
- Differentiation: levels 0-1
- Th2: levels 0-1
- PLCG1: levels 0-1

Logical rules
- TCRalphabeta: level 1 if i_pMHCII_binding and i_pMHCII_agonist and ((not i_pMHCII_dose and i_pMHCII_affinity) or (i_pMHCII_dose and not i_pMHCII_affinity)) and not PTPN11; otherwise 0
   inputs: PTPN11 (inhibits), i_pMHCII_affinity (dual effect), i_pMHCII_dose (dual effect), i_pMHCII_binding (activates), i_pMHCII_agonist (activates)
- pTCR: level 1 if TCRalphabeta and (LCK_activity or FYN) and not PTPN22; otherwise 0
   inputs: TCRalphabeta (activates), PTPN22 (inhibits), LCK_activity (activates), FYN (activates)
- CD28: level 1 if (i_CD80 or i_CD86 or i_ICOSLG) and LCK_activity and not (CTLA4 and PP2A); otherwise 0
   inputs: i_ICOSLG (activates), CTLA4 (inhibits), LCK_activity (activates), i_CD86 (activates), i_CD80 (activates), PP2A (inhibits)
- CTLA4: level 1 if i_CD80 or i_CD86; otherwise 0
   inputs: i_CD86 (activates), i_CD80 (activates)